GABPB1 (GA binding protein transcription factor, beta subunit 1)
Signalling relations curated in SPIKE. Organism: Homo sapiens.

Interacts with: LMO3 (IP) [PMID 16189514, 16713569]; HCFC1 (Y2H) [PMID 10675337, 17145710]; USO1 (Y2H) [PMID 16189514]; CIC (IP) [PMID 16713569]; ADGRB2 (IP) [PMID 16412436]; MAGEB18 (Y2H) [PMID 17145710]; TDRD7 (IP) [PMID 16189514, 16713569]; GABPA (IP) [PMID 16713569]; FANCG (IP) [PMID 16189514, 16713569]